# MSH2-MLH1-PMS2-PCNA DNA-repair initiation complex

Organism: Homo sapiens

## Subunits
DNA mismatch repair protein Mlh1 (MLH1, UniProt P40692). Heterodimerizes with PMS2 to form MutL alpha, a component of the post-replicative DNA mismatch repair system (MMR). DNA repair is initiated by MutS alpha (MSH2-MSH6) or MutS beta (MSH2-MSH6) binding to a dsDNA mismatch, then MutL alpha is recruited to the heteroduplex. Assembly of the MutL-MutS-heteroduplex ternary complex in presence of RFC and PCNA is sufficient to activate endonuclease activity of PMS2. It introduces single-strand breaks near the mismatch and thus generates new entry points for the exonuclease EXO1 to degrade the strand containing the mismatch. DNA methylation would prevent cleavage and therefore assure that only the newly mutated DNA strand is going to be corrected. MutL alpha (MLH1-PMS2) interacts physically with the clamp loader subunits of DNA polymerase III, suggesting that it may play a role to recruit the DNA polymerase III to the site of the MMR. Also implicated in DNA damage signaling, a process which induces cell cycle arrest and can lead to apoptosis in case of major DNA damages. Heterodimerizes with MLH3 to form MutL gamma which plays a role in meiosis.
DNA mismatch repair protein Msh2 (MSH2, UniProt P43246). Component of the post-replicative DNA mismatch repair system (MMR). Forms two different heterodimers: MutS alpha (MSH2-MSH6 heterodimer) and MutS beta (MSH2-MSH3 heterodimer) which binds to DNA mismatches thereby initiating DNA repair. When bound, heterodimers bend the DNA helix and shields approximately 20 base pairs. MutS alpha recognizes single base mismatches and dinucleotide insertion-deletion loops (IDL) in the DNA. MutS beta recognizes larger insertion-deletion loops up to 13 nucleotides long. After mismatch binding, MutS alpha or beta forms a ternary complex with the MutL alpha heterodimer, which is thought to be responsible for directing the downstream MMR events, including strand discrimination, excision, and resynthesis. ATP binding and hydrolysis play a pivotal role in mismatch repair functions. The ATPase activity associated with MutS alpha regulates binding similar to a molecular switch: mismatched DNA provokes ADP-->ATP exchange, resulting in a discernible conformational transition that converts MutS alpha into a sliding clamp capable of hydrolysis-independent diffusion along the DNA backbone. This transition is crucial for mismatch repair. MutS alpha may also play a role in DNA homologous recombination repair. In melanocytes may modulate both UV-B-induced cell cycle regulation and apoptosis.
Proliferating cell nuclear antigen (PCNA, UniProt P12004)
Mismatch repair endonuclease PMS2 (PMS2, UniProt P54278), EC 3.1.-.-. Component of the post-replicative DNA mismatch repair system (MMR). Heterodimerizes with MLH1 to form MutL alpha. DNA repair is initiated by MutS alpha (MSH2-MSH6) or MutS beta (MSH2-MSH6) binding to a dsDNA mismatch, then MutL alpha is recruited to the heteroduplex. Assembly of the MutL-MutS-heteroduplex ternary complex in presence of RFC and PCNA is sufficient to activate endonuclease activity of PMS2. It introduces single-strand breaks near the mismatch and thus generates new entry points for the exonuclease EXO1 to degrade the strand containing the mismatch. DNA methylation would prevent cleavage and therefore assure that only the newly mutated DNA strand is going to be corrected. MutL alpha (MLH1-PMS2) interacts physically with the clamp loader subunits of DNA polymerase III, suggesting that it may play a role to recruit the DNA polymerase III to the site of the MMR. Also implicated in DNA damage signaling, a process which induces cell cycle arrest and can lead to apoptosis in case of major DNA damages.